Ginsenoside Rd Attenuates Myocardial Ischemia/Reperfusion Injury via Akt/GSK-3B Signaling and Inhibition of the Mitochondria-Dependent Apoptotic Pathway
Ginsenoside Rd Attenuates Myocardial Ischemia/Reperfusion Injury via Akt/GSK-3β Signaling and Inhibition of the Mitochondria-Dependent Apoptotic Pathway. Yang Wang, et al. PLoS One. 2013;8(8):e70956. PMC3745454, F9

GSRd inhibits the apoptotic signaling cascades initiated by MI/R-generated ROS. Arrows (→) indicate activation or induction, and segments ending with a (⊢) indicate inhibition/blockade. Solid lines (—) indicate mechanisms strongly supported by the current study, and dotted lines (--) indicate hypothesized connections requiring further investigations.

Automatic matches of the figure's words to Homo sapiens gene names (unchecked): PIK3CB, BCL2, BAX, AKT1, GSK3B, GSR, PIK3CA, PIK3CD, PIK3CG, PIK3R3, PIK3R4, PIK3R5, PIK3R6, PIK3R1, PIK3R2, AKT2, AKT3, CASP1, CASP2, CASP4, CASP5, CASP6, CASP8, CASP9, CASP10, CASP12, CASP14, CASP3, CASP7
